Curated chemical-gene interactions, Comparative Toxicogenomics Database
Organism: Homo sapiens

The compound results in decreased activity of protein:
- CYP1A1, CYP1A2, CYP1B1, CYP2A6, CYP2E1 (PMID 12379470)
- CYP2C9 (PMID 33438235)
- NAT1 (PMID 34783865)

Interactions in context:
- the compound affects the reaction [Benzo(a)pyrene affects the activity of CYP1A1 protein] (PMID 37515497)
- the compound binds to and results in increased activity of ESR1 protein (PMID 20707409)
- the compound inhibits the reaction [Benzo(a)pyrene results in increased expression of H2AX protein] (PMID 37515497)
- the compound inhibits the reaction [Benzo(a)pyrene results in increased phosphorylation of MAPK1 protein] (PMID 33421718)
- the compound inhibits the reaction [Indican results in increased phosphorylation of MAPK1 protein] (PMID 38670245)
- the compound inhibits the reaction [Benzo(a)pyrene results in increased phosphorylation of MAPK3 protein] (PMID 33421718)
- the compound inhibits the reaction [Benzo(a)pyrene results in increased expression of MUC5AC mRNA] (PMID 33421718)
- the compound inhibits the reaction [Benzo(a)pyrene results in increased expression of MUC5AC protein] (PMID 33421718)
- UGT1A1 protein results in increased glucuronidation of the compound (PMID 14557274)
- UGT1A10 protein results in increased glucuronidation of the compound (PMID 14557274)
- UGT1A7 protein results in increased glucuronidation of the compound (PMID 14557274)
- UGT1A8 protein results in increased glucuronidation of the compound (PMID 14557274)
- UGT1A9 protein results in increased glucuronidation of the compound (PMID 14557274)
- UGT2B15 protein results in increased metabolism of the compound (PMID 7835232)

Effects on cell and tissue processes:
- the compound results in decreased cellular metabolic process, in Skin, Cell Line, Tumor (PMID 29970094)
- the compound results in decreased cellular metabolic process, in MCF-7 Cells (PMID 29970094)
- the compound results in decreased cellular metabolic process, in Breast, Cell Line, Tumor (PMID 29970094)
- the compound inhibits the reaction [Benzo(a)pyrene results in increased DNA catabolic process, endonucleolytic], in Lung, Epithelial Cells, Cell Line (PMID 37515497)
- the compound inhibits the reaction [[Benzo(a)pyrene results in increased DNA catabolic process, endonucleolytic] which results in increased expression of H2AX protein], in Lung, Epithelial Cells, Cell Line (PMID 37515497)
- the compound inhibits the reaction [Indican results in increased positive regulation of reactive oxygen species biosynthetic process], in Myocytes, Cardiac, Cell Line (PMID 38670245)
- the compound inhibits the reaction [[Benzo(a)pyrene affects reactive oxygen species metabolic process] which results in increased abundance of Reactive Oxygen Species], in Lung, Epithelial Cells, Cell Line, Mitochondria (PMID 33421718)
- the compound inhibits the reaction [[Benzo(a)pyrene affects reactive oxygen species metabolic process] which results in increased abundance of Reactive Oxygen Species], in Lung, Epithelial Cells, Cell Line, Intracellular Space (PMID 37515497)

Compound: alizarin (MeSH C010078)
